Reaction: D-lysine (MNXM1364269) + 2-oxoglutarate (MNXM1368744) = L-glutamate (MNXM741173) + 6-amino-2-oxohexanoate (MNXM916)
Mass and charge balanced.
Compounds:
- D-lysine (MNXM1364269; chebi:32557), C6H15N2O2, charge 1, SMILES [NH3+]CCCC[C@@H]([NH3+])C(=O)[O-]
- 2-oxoglutarate (MNXM1368744; chebi:16810), C5H4O5, charge -2, SMILES O=C([O-])CCC(=O)C(=O)[O-]
- L-glutamate (MNXM741173; chebi:29985), C5H8NO4, charge -1, SMILES [NH3+][C@@H](CCC(=O)[O-])C(=O)[O-]
- 6-amino-2-oxohexanoate (MNXM916; chebi:58183), C6H11NO3, charge 0, SMILES [NH3+]CCCCC(=O)C(=O)[O-]

The same reaction in each source database:
- Rhea: D-lysine + 2-oxoglutarate = 6-amino-2-oxohexanoate + L-glutamate
- ModelSEED: 2-Oxoglutarate + D-Lysine = L-Glutamate + 2-Oxo-6-aminocaproate

Names: D-Lysine:2-oxoglutarate aminotransferase; D-amino-acid transaminase
EC numbers: 2.6.1.21 (D-amino-acid transaminase)
Source identifiers: Rhea 37587, ModelSEED rxn11943
MetaNetX MNXR127088
